MNXR129644: beta-lactamase

Reaction: cefmetazole (MNXM729549) + H2O (WATER) = Substituted beta-amino acid (MNXM740674)
Not balanced or not checked.
Compounds:
- cefmetazole (MNXM729549; chebi:3489), C15H17N7O5S3, charge 0, SMILES CO[C@@]1(NC(=O)CSCC#N)C(=O)N2C(C(=O)O)=C(CSC3=NN=NN3C)CS[C@@H]21
- H2O (WATER; mnx:WATER), H2O, charge 0, SMILES [H]O[H]
- Substituted beta-amino acid (MNXM740674; sabiorkM:6865)
EC numbers: 3.5.2.6 (beta-lactamase)

The same reaction in each source database:
- SABIO-RK 10357: H2O + Cefmetazole = Substituted beta-amino acid
